Organism: Homo sapiens
Source: DisGeNet, disease

Members (4):
PNPLA6, PRDX3, SOD1, VIM

Category: Anterior Horn Cell Disease